Curated chemical-gene interactions, Comparative Toxicogenomics Database
Organism: Rattus norvegicus

Interactions in context:
- CYB5A protein promotes the reaction [[[CYP1A1 protein co-treated with POR protein] results in increased oxidation of Benzo(a)pyrene] which results in increased abundance of the compound] (PMID 24530354)
- EPHX1 protein affects the reaction [CYB5A protein promotes the reaction [[[CYP1A1 protein co-treated with POR protein] results in increased oxidation of Benzo(a)pyrene] which results in increased abundance of the compound]] (PMID 24530354)
- [[CYP1A1 protein co-treated with POR protein] results in increased oxidation of Benzo(a)pyrene] which results in increased abundance of the compound (PMID 24530354)

Compound: benzo(a)pyrene-DNA adduct (MeSH C056612)
